an aliphatic (Z)-desulfo-glucosinolate (cpd43393) in ModelSEED biochemistry

Formed in:
- UDP-glucose + a (Z)-omega-(methylsulfanyl)alkyl-thiohydroximate <=> UDP + an aliphatic (Z)-desulfo-glucosinolate (rxn53269)
Consumed in:
- 3-phosphoadenylylsulfate + an aliphatic (Z)-desulfo-glucosinolate <=> Adenosine 3-5-bisphosphate + H+ + a (Z)-omega-(methylsulfanyl)-N-sulfo-alkylhydroximate S-glucoside (rxn53355)